Data on one enzyme class from the literature (BRENDA)
Natural substrates and products in Petunia x hybrida: L-phenylalanine + O2 + H2O -> phenylacetaldehyde + CO2 + NH3 + H2O2 [Kaminaga 2006]
Substrates and products in Petunia x hybrida: no activity with L-Tyr, L-Trp, L-Dopa, L-Met, L-Gln, and L-His [Kaminaga 2006]
Cofactors in Petunia x hybrida: pyridoxal 5'-phosphate [Kaminaga 2006]
KM in Petunia x hybrida: 1.18 mM for L-phenylalanine (at pH 8.5 and 25°C) [Kaminaga 2006]
kcat in Petunia x hybrida: 0.8 s-1 for L-phenylalanine (at pH 8.5 and 25°C) [Kaminaga 2006]
Localisation in Petunia x hybrida: cytosol [Kaminaga 2006]
Source tissue in Petunia x hybrida: corolla tube [Kaminaga 2006]; leaf [Kaminaga 2006]; plant ovary [Kaminaga 2006]; sepal [Kaminaga 2006]; stamen [Kaminaga 2006]; stigma [Kaminaga 2006]; style [Kaminaga 2006]
Subunits in Petunia x hybrida: homotetramer (4 * 57000, calculated from amino acid sequence) [Kaminaga 2006]; homotetramer (4 * 57054, calculated from amino acid sequence) [Kaminaga 2006]
Molecular weight in Petunia x hybrida: 250000 Da (gel filtration) [Kaminaga 2006]
pI in Petunia x hybrida: 5.5 (calculated from amino acid sequence) [Kaminaga 2006]
Natural substrates and products in Rosa hybrid cultivar: L-phenylalanine + O2 + H2O -> phenylacetaldehyde + CO2 + NH3 + H2O2 [Achmon 2014, Farhi 2010]
Cofactors in Rosa hybrid cultivar: pyridoxal 5'-phosphate [Achmon 2014, Farhi 2010]
Subunits in Rosa hybrid cultivar: x * 57000, SDS-PAGE [Achmon 2014]
Cloning in Rosa hybrid cultivar: expressed in Escherichia coli BL21(DE3) cells [Achmon 2014]; expressed in Saccharomyces cerevisiae mutant strain ydr380wDELTA/aro10DELTA which is impaired in phenylpyruvate decarboxylase activity [Farhi 2010]

Enzyme: EC 4.1.1.109: phenylacetaldehyde synthase.
MetaCyc pathways: phenylethanol biosynthesis
Protein in Petunia x hybrida: PAAS (Q0ZQX0) (Mitchell) [Kaminaga 2006]
Names used in Petunia x hybrida: PAAS [Kaminaga 2006]
Protein in Rosa hybrid cultivar: PAAS (Q0ZS27) (PAAS) [Achmon 2014]; PAAS (Q0ZS27) (Fragrance Cloud) [Farhi 2010]
Names used in Rosa hybrid cultivar: PAAS [Achmon 2014, Farhi 2010]

References:
[Achmon 2014] Achmon, Y.; Ben-Barak Zelas, Z.; Fishman, A. Cloning Rosa hybrid phenylacetaldehyde synthase for the production of 2-phenylethanol in a whole cell Escherichia coli system (2014), Appl. Microbiol. Biotechnol., 98, 3603-3611 .
[Kaminaga 2006] Kaminaga, Y.; Schnepp, J.; Peel, G.; Kish, C.M.; Ben-Nissan, G.; Weiss, D.; Orlova, I.; Lavie, O.; Rhodes, D.; Wood, K.; Porterfield, D.M.; Cooper, A.J.; Schloss, J.V.; Pichersky, E.; Vainstein, A.; Dudareva, N. Plant phenylacetaldehyde synthase is a bifunctional homotetrameric enzyme that catalyzes phenylalanine decarboxylation and oxidation (2006), J. Biol. Chem., 281, 23357-23366 .
[Farhi 2010] Farhi, M.; Lavie, O.; Masci, T.; Hendel-Rahmanim, K.; Weiss, D.; Abeliovich, H.; Vainstein, A. Identification of rose phenylacetaldehyde synthase by functional complementation in yeast (2010), Plant Mol. Biol., 72, 235-245 .